MNXR180529: Methenyltetrahydrofolate cyclohydrolase

Reaction: (6R)-10-formyltetrahydrofolate (MNXM1102376) = (6S)-5-methyl-5,6,7,8-tetrahydrofolate (MNXM1363963) + H2O (WATER)
Not balanced or not checked.
Compounds:
- (6R)-10-formyltetrahydrofolate (MNXM1102376; chebi:195366), C20H21N7O7, charge -2, SMILES NC1=NC2=C(N[C@@H](CN(C=O)C3=CC=C(C(=O)N[C@@H](CCC(=O)[O-])C(=O)[O-])C=C3)CN2)C(=O)N1
- (6S)-5-methyl-5,6,7,8-tetrahydrofolate (MNXM1363963; chebi:18608), C20H23N7O6, charge -2, SMILES CN1C2=C(N=C(N)NC2=O)NC[C@@H]1CNC1=CC=C(C(=O)N[C@@H](CCC(=O)[O-])C(=O)[O-])C=C1
- H2O (WATER; mnx:WATER), H2O, charge 0, SMILES [H]O[H]
EC numbers: 3.5.4.9 (methenyltetrahydrofolate cyclohydrolase)

The same reaction in each source database:
- ModelSEED rxn34053 (Methenyltetrahydrofolate cyclohydrolase; JM_Cre_485): H2O + 5-Methyltetrahydrofolate = 4 H+ + 10-Formyltetrahydrofolate
